Dehydrogenase complexes (SEED subsystem)

Functional roles, each with the reactions it catalyses.

Pyruvate dehydrogenase E1 component (EC 1.2.4.1)
  CO2 + 2-Hydroxyethyl-ThPP <=> Pyruvate + TPP + H+ (rxn00011)
  Lipoamide + 2-Hydroxyethyl-ThPP <=> TPP + S-Acetyldihydrolipoamide (rxn02342)
Pyruvate dehydrogenase E1 component alpha subunit (EC 1.2.4.1)
  CO2 + 2-Hydroxyethyl-ThPP <=> Pyruvate + TPP + H+ (rxn00011)
  Lipoamide + 2-Hydroxyethyl-ThPP <=> TPP + S-Acetyldihydrolipoamide (rxn02342)
Pyruvate dehydrogenase E1 component beta subunit (EC 1.2.4.1)
  CO2 + 2-Hydroxyethyl-ThPP <=> Pyruvate + TPP + H+ (rxn00011)
  Lipoamide + 2-Hydroxyethyl-ThPP <=> TPP + S-Acetyldihydrolipoamide (rxn02342)
2-oxoglutarate dehydrogenase E1 component (EC 1.2.4.2)
  2-Oxoglutarate + TPP + H+ <=> CO2 + 3-Carboxy-1-hydroxypropyl-ThPP (rxn00441)
  Lipoamide + 3-Carboxy-1-hydroxypropyl-ThPP <=> TPP + S-Succinyldihydrolipoamide (rxn02376)
  NAD + CoA + 2-Oxoglutarate <=> NADH + CO2 + Succinyl-CoA (rxn08094)
Branched-chain alpha-keto acid dehydrogenase, E1 component, alpha subunit (EC 1.2.4.4)
  TPP + H+ + 3-Methyl-2-oxobutanoate <=> CO2 + 2-Methyl-1-hydroxypropyl-TPP (rxn07430)
  Lipoamide + 2-Methyl-1-hydroxypropyl-TPP <=> TPP + S-(2-Methylpropionyl)-dihydrolipoamide (rxn07431)
  TPP + H+ + 4MOP <=> CO2 + 3-Methyl-1-hydroxybutyl-TPP (rxn07432)
  Lipoamide + 3-Methyl-1-hydroxybutyl-TPP <=> TPP + H+ + S-(3-Methylbutanoyl)-dihydrolipoamide-E (rxn07433)
  TPP + H+ + 3MOP <=> CO2 + 2-Methyl-1-hydroxybutyl-TPP (rxn07434)
  Lipoamide + 2-Methyl-1-hydroxybutyl-TPP <=> TPP + H+ + S-(2-Methylbutanoyl)-dihydrolipoamide-E (rxn07435)
Branched-chain alpha-keto acid dehydrogenase, E1 component, beta subunit (EC 1.2.4.4)
  TPP + H+ + 3-Methyl-2-oxobutanoate <=> CO2 + 2-Methyl-1-hydroxypropyl-TPP (rxn07430)
  Lipoamide + 2-Methyl-1-hydroxypropyl-TPP <=> TPP + S-(2-Methylpropionyl)-dihydrolipoamide (rxn07431)
  TPP + H+ + 4MOP <=> CO2 + 3-Methyl-1-hydroxybutyl-TPP (rxn07432)
  Lipoamide + 3-Methyl-1-hydroxybutyl-TPP <=> TPP + H+ + S-(3-Methylbutanoyl)-dihydrolipoamide-E (rxn07433)
  TPP + H+ + 3MOP <=> CO2 + 2-Methyl-1-hydroxybutyl-TPP (rxn07434)
  Lipoamide + 2-Methyl-1-hydroxybutyl-TPP <=> TPP + H+ + S-(2-Methylbutanoyl)-dihydrolipoamide-E (rxn07435)
Dihydrolipoamide acetyltransferase component (E2) of acetoin dehydrogenase complex (EC 2.3.1.-)
  Acetyl-CoA + Dihydrolipoamide <=> CoA + S-Acetyldihydrolipoamide (rxn01871)
  NAD + CoA + ACTN <=> NADH + Acetyl-CoA + H+ + Acetaldehyde (rxn09953)
Dihydrolipoamide acetyltransferase component of pyruvate dehydrogenase complex (EC 2.3.1.12)
  Acetyl-CoA + Dihydrolipoamide <=> CoA + S-Acetyldihydrolipoamide (rxn01871)
Succinyl-CoA ligase [ADP-forming] alpha chain (EC 6.2.1.5)
  ATP + CoA + Succinate <=> ADP + Phosphate + Succinyl-CoA (rxn00285)
Succinyl-CoA ligase [ADP-forming] beta chain (EC 6.2.1.5)
  ATP + CoA + Succinate <=> ADP + Phosphate + Succinyl-CoA (rxn00285)
Dihydrolipoamide succinyltransferase component (E2) of 2-oxoglutarate dehydrogenase complex (EC 2.3.1.61)
  Succinyl-CoA + Dihydrolipoamide <=> CoA + S-Succinyldihydrolipoamide (rxn01872)
  NAD + CoA + 2-Oxoglutarate <=> NADH + CO2 + Succinyl-CoA (rxn08094)
Enolase (EC 4.2.1.11)
  2-Phospho-D-glycerate <=> H2O + Phosphoenolpyruvate (rxn00459)
Cytosol aminopeptidase PepA (EC 3.4.11.1)
  H2O + Cys-Gly <=> Glycine + L-Cysteine (rxn00650)
  H2O + ala-L-asp-L <=> L-Alanine + L-Aspartate (rxn12633)
  H2O + gly-glu-L <=> L-Glutamate + Glycine (rxn12634)
  H2O + Gly-Met <=> Glycine + L-Methionine (rxn12635)
  H2O + H+ + met-L-ala-L <=> L-Alanine + L-Methionine (rxn12636)
  H2O + gly-asp-L <=> Glycine + L-Aspartate (rxn12637)
  H2O + gly-pro-L <=> Glycine + L-Proline (rxn12638)
  H2O + Ala-Gln <=> L-Alanine + L-Glutamine (rxn12639)
  H2O + ala-L-glu-L <=> L-Glutamate + L-Alanine (rxn12640)
  H2O + L-alanylglycine <=> Glycine + L-Alanine (rxn12641)
  H2O + Ala-His <=> L-Alanine + H+ + L-Histidine (rxn12642)
  H2O + Ala-Leu <=> L-Alanine + L-Leucine (rxn12643)
  H2O + ala-L-Thr-L <=> L-Alanine + L-Threonine (rxn12644)
  H2O + gly-asn-L <=> Glycine + L-Asparagine (rxn12645)
  H2O + Gly-Gln <=> Glycine + L-Glutamine (rxn12646)
  H2O + Gly-Cys <=> Glycine + L-Cysteine (rxn12844)
  H2O + Gly-Leu <=> Glycine + L-Leucine (rxn12845)
  H2O + Gly-Phe <=> Glycine + L-Phenylalanine (rxn12846)
  H2O + Gly-Tyr <=> Glycine + L-Tyrosine (rxn12847)
Branched-chain amino acid aminotransferase (EC 2.6.1.42)
  2-Oxoglutarate + L-Leucine <=> L-Glutamate + 4MOP (rxn00806)
  2-Oxoglutarate + L-Valine <=> L-Glutamate + 3-Methyl-2-oxobutanoate (rxn00903)
  2-Oxoglutarate + L-Isoleucine <=> L-Glutamate + 3MOP (rxn01575)
Leucine dehydrogenase (EC 1.4.1.9)
  H2O + NAD + L-Leucine <=> NADH + NH3 + H+ + 4MOP (rxn00804)
  H2O + NAD + L-Valine <=> NADH + NH3 + H+ + 3-Methyl-2-oxobutanoate (rxn01045)
  H2O + NAD + L-Isoleucine <=> NADH + NH3 + H+ + 3MOP (rxn01573)
Dihydrolipoamide dehydrogenase (EC 1.8.1.4)
  NAD + Dihydrolipoamide <=> NADH + H+ + Lipoamide (rxn01241)
  NAD + Dihydrolipolprotein <=> NADH + H+ + Lipoylprotein (rxn06493)
Dihydrolipoamide dehydrogenase of 2-oxoglutarate dehydrogenase (EC 1.8.1.4)
  NAD + Dihydrolipoamide <=> NADH + H+ + Lipoamide (rxn01241)
  NAD + CoA + 2-Oxoglutarate <=> NADH + CO2 + Succinyl-CoA (rxn08094)
Dihydrolipoamide dehydrogenase of acetoin dehydrogenase (EC 1.8.1.4)
  NAD + Dihydrolipoamide <=> NADH + H+ + Lipoamide (rxn01241)
  NAD + CoA + ACTN <=> NADH + Acetyl-CoA + H+ + Acetaldehyde (rxn09953)
Dihydrolipoamide dehydrogenase of branched-chain alpha-keto acid dehydrogenase (EC 1.8.1.4)
  NAD + Dihydrolipoamide <=> NADH + H+ + Lipoamide (rxn01241)
Dihydrolipoamide dehydrogenase of pyruvate dehydrogenase complex (EC 1.8.1.4)
  NAD + Dihydrolipoamide <=> NADH + H+ + Lipoamide (rxn01241)
Dihydrolipoamide acyltransferase component of branched-chain alpha-keto acid dehydrogenase complex (EC 2.3.1.168)
  Dihydrolipoamide + Isobutyryl-CoA <=> CoA + S-(2-Methylpropionyl)-dihydrolipoamide (rxn01925)
  Dihydrolipoamide + 2-Methylbutyryl-CoA <=> CoA + H+ + S-(2-Methylbutanoyl)-dihydrolipoamide-E (rxn06335)
  Dihydrolipoamide + Isovaleryl-CoA <=> CoA + H+ + S-(3-Methylbutanoyl)-dihydrolipoamide-E (rxn06586)
Lipoate-protein ligase A
  ATP + H+ + Lipoate <=> PPi + Lipoyl-AMP (rxn07584)
Acetoin dehydrogenase E1 component alpha-subunit (EC 1.2.4.-)
  NAD + CoA + ACTN <=> NADH + Acetyl-CoA + H+ + Acetaldehyde (rxn09953)
Acetoin dehydrogenase E1 component beta-subunit (EC 1.2.4.-)
  NAD + CoA + ACTN <=> NADH + Acetyl-CoA + H+ + Acetaldehyde (rxn09953)

Class: Carbohydrates > Central carbohydrate metabolism